Melitose (cpd00382) in ModelSEED biochemistry

formula C18H32O16, charge 0, mass 504.0; SMILES OC[C@H]1O[C@H](OC[C@H]2O[C@H](O[C@]3(CO)O[C@H](CO)[C@@H](O)[C@@H]3O)[C@H](O)[C@@H](O)[C@@H]2O)[C@H](O)[C@@H](O)[C@H]1O; InChIKey MUPFEKGTMRGPLJ-ZQSKZDJDSA-N

Synonyms: (2S,3R,4S,5S,6R)-2-[[(2R,3R,4S,5R,6R)-6-[(2S,3S,4R,5S)-3,4-dihydroxy-2,5-bis(hydroxymethyl)oxolan-2-yl]oxy-3,4,5-trihydroxy-oxan-2-yl]methoxy]-6-(hydroxymethyl)oxane-3,4,5-triol; 6G-alpha-D-galactosylsucrose; D-Raffinose; D-raffinose; Gossypose; Melitriose; Raffinose; alpha-D-Galp-(1->6)-alpha-D-Glcp-(1->2)-beta-D-Fruf

KEGG C00492, G00249; MetaCyc CPD-1099; ChEBI 16634; BiGG raffin

Formed in:
- Sucrose + Galactinol <=> L-Inositol + Melitose (rxn01738, EC 2.4.1.82)
- H2O + Stachyose <=> Galactose + Melitose (rxn02596, EC 3.2.1.22)
- H+ [outside] + Melitose [outside] <=> H+ [inside] + Melitose [inside] (rxn05643)
- H2O + Stachyose <=> Melitose + beta D-Galactose (rxn15417, EC 3.2.1.22)
- H2O + Stachyose <=> Melitose + alpha-D-Galactose (rxn15418, EC 3.2.1.22)
- H2O [inside] + ATP [inside] + Melitose [outside] => ADP [inside] + Phosphate [inside] + H+ [inside] + Melitose [inside] (rxn18495, EC 3.6.3.18)
- 2 Stachyose <=> Melitose + Verbascose (rxn24752, EC 2.4.1.-)
- Melitose [outside] <=> Melitose [inside] (rxn28574)
Consumed in:
- 2 Melitose <=> Sucrose + 1F-alpha-D-Galactosylraffinose (rxn00031, EC 2.4.1.166)
- H2O + Melitose <=> Sucrose + Galactose (rxn00818, EC 3.2.1.22)
- H2O + Melitose => D-Fructose + Melibiose (rxn01737, EC 3.2.1.26)
- Melitose + Galactinol <=> L-Inositol + Stachyose (rxn02451, EC 2.4.1.67)
- 2 Melitose <=> Sucrose + 3F-alpha-D-Galactosylraffinose (rxn13958, EC 2.4.1.166)
- 2 Melitose <=> Sucrose + Lychnose (rxn14145)
- H2O + Melitose <=> Sucrose + beta D-Galactose (rxn15140, EC 3.2.1.22)
- H2O + Melitose <=> Sucrose + alpha-D-Galactose (rxn15141, EC 3.2.1.-, 3.2.1.22)
- 2 Melitose <=> Sucrose + lychnose (rxn21869, EC 2.4.1.166)
- Melitose + lychnose <=> Sucrose + stellariose (rxn21870)
- 2 Melitose <=> Sucrose + mediose (rxn21871)
- Melitose + D-galactosylononitol <=> Stachyose + 4-O-Methyl-myo-inositol (rxn24748, EC 2.4.1.-)
- 2 Melitose <=> Sucrose + Stachyose (rxn24753, EC 2.4.1.-)
- H2O + Melitose <=> Melibiose + beta-D-Fructose (rxn34780)
- 2 Melitose <=> Sucrose + (Fruf)1(Gal)2(Glc)1 (rxn39616)